Protein mazG (mazG, b2781, UniProt P0AEY3)

Organism: Escherichia coli K-12 MG1655
EC: 3.6.1.8
General function: Involved in nucleoside-triphosphate diphosphatase activity
Specific function: Specific function unknown

Reactions
ADP + Phosphate + 4 Hydrogen ion + Heme + Nickel(2+) + Iron chelate + Taurine + Molybdate + Magnesium + Fe3+ + Potassium + Polyamine + vitamin B12 + Sulfate + glycerol-3-phosphate + Phosphonate + D-Maltose <=> Adenosine triphosphate + 3 Hydrogen ion + Water (R00086; PMID 21988831)

Metabolites
2'-Deoxyguanosine 5'-monophosphate; 5-Thymidylic acid; Adenosine monophosphate; Adenosine triphosphate; ADP; Cytidine monophosphate; Cytidine triphosphate; dATP; dCMP; dCTP; Deoxyadenosine monophosphate; Deoxyuridine triphosphate; dGTP; dUMP; Glucose 1-phosphate; Guanosine monophosphate; Guanosine triphosphate; Hydrogen ion; Inosine triphosphate; Inosinic acid; Phosphate; Pyrophosphate; Thymidine 5'-triphosphate; UDP-Glucose; Uridine 5'-monophosphate; Uridine triphosphate; Water

References
PMID 9278503, PMID 16738553